Organism: Burkholderia cenocepacia (strain ATCC BAA-245 / DSM 16553 / LMG 16656 / NCTC 13227 / J2315 / CF5610) (Burkholderia cepacia (strain J2315))

Sub-pathway: GMP from XMP (L-Gln route)
Step 1 of 1: GMP synthase [glutamine-hydrolyzing], gene guaA (BceJ2315_20240), UniProt B4EC68, EC 6.3.5.2
  XMP + L-glutamine + ATP + H2O = GMP + L-glutamate + AMP + diphosphate + 2 H(+) [RHEA:11680]
  Function: Catalyzes the synthesis of GMP from XMP.
  Evidence for the pathway: by sequence model

Pathway: GMP biosynthesis (purine metabolism) in Burkholderia cenocepacia (strain ATCC BAA-245 / DSM 16553 / LMG 16656 / NCTC 13227 / J2315 / CF5610) (Burkholderia cepacia (strain J2315)).
